MNXR152092: UDPglucose:zeatin 7-glucosyltransferase

Reaction: UDP (MNXM1102128) + an N(6)-alkylamino-7-beta-D-glucosylpurine (MNXM5022) = UDP-alpha-D-glucose (MNXM1364019) + an N(6)-alkylaminopurine (MNXM3515)
Not balanced or not checked.
Compounds:
- UDP (MNXM1102128; chebi:58223), C9H11N2O12P2, charge -3, SMILES O=C1C=CN([C@@H]2O[C@H](COP(=O)([O-])OP(=O)([O-])[O-])[C@@H](O)[C@H]2O)C(=O)N1
- an N(6)-alkylamino-7-beta-D-glucosylpurine (MNXM5022; chebi:15704), C11H14N5O5*, charge 0, SMILES [*]NC1=C2C(=NC=N1)N=CN2[C@@H]1O[C@H](CO)[C@@H](O)[C@H](O)[C@H]1O
- UDP-alpha-D-glucose (MNXM1364019; chebi:58885), C15H22N2O17P2, charge -2, SMILES O=C1C=CN([C@@H]2O[C@H](COP(=O)([O-])OP(=O)([O-])O[C@H]3O[C@H](CO)[C@@H](O)[C@H](O)[C@H]3O)[C@@H](O)[C@H]2O)C(=O)N1
- an N(6)-alkylaminopurine (MNXM3515; chebi:17524), C5H4N5*, charge 0, SMILES [*]NC1=C2N=CNC2=NC=N1
EC numbers: 2.4.1.118 (cytokinin 7-beta-glucosyltransferase)

The same reaction in each source database:
- KEGG R04071 (UDPglucose:zeatin 7-glucosyltransferase): UDP-glucose + N6-Alkylaminopurine <=> UDP + N6-Alkylaminopurine-7-beta-D-glucoside
- MetaCyc CYTOKININ-7-BETA-GLUCOSYLTRANSFERASE-RXN: UDP-alpha-D-glucose + an N6-alkylaminopurine => an N6-alkylaminopurine-7-beta-D-glucoside + UDP + H+
- Rhea 23272: an N(6)-alkylaminopurine + UDP-alpha-D-glucose = an N(6)-alkylamino-7-beta-D-glucosylpurine + UDP + H(+)
- ModelSEED rxn06574 (UDPglucose:zeatin 7-glucosyltransferase; R04071): UDP-glucose + N6-Alkylaminopurine = UDP + N6-Alkylaminopurine-7-beta-D-glucoside
